# GDP-L-fucose + Lc4Cer <=> GDP + IV2Fuc-Lc4Cer
KEGG reaction R06156

## Equation
GDP-L-fucose + Lc4Cer <=> GDP + IV2Fuc-Lc4Cer

## Pathways
  Glycosphingolipid biosynthesis - lacto and neolacto series (map00601)
  Metabolic pathways (map01100)

## Enzymes
  type 1 galactoside alpha-(1,2)-fucosyltransferase (EC 2.4.1.69)

## Orthologs
  galactoside 2-L-fucosyltransferase 1/2 (FUT1_2, K00718): human FUT1, FUT2

## Comment
  FUT1, FUT2
